Metabolic pathway of C
Regulation of Carbon and Electron Flow in Clostridium butyricum VPI 3266 Grown on Glucose-Glycerol Mixtures. Sylvie Saint-Amans, et al. J Bacteriol. 2001 Mar;183(5):1748-1754. PMC95061, F1

Metabolic pathway of C. butyricum. 1, Hydrogenase; 2, ferredoxin-NAD(P)+ reductase; 3, NAD(P)H-ferredoxin reductase; 4, glycerol dehydrogenase; 5, DHA kinase; 6, 1,3-propanediol dehydrogenase; 7, glycerol dehydratase; 8, phosphotransacetylase; 9, acetate kinase; 10, phosphotransbutyrylase; 11, butyrate kinase; 12, pyruvate-ferredoxin oxidoreductase; 13, glyceraldehyde-3-phosphate dehydrogenase.
